Organism: Escherichia coli K-12 MG1655

Metabolites
CL(16:0/15:0cyclo/19:0cycv8c/16:0); CL(16:0/15:0cyclo/19:0cycv8c/19:0cycv8c); CL(16:0/16:0/14:0/14:0); CL(16:0/16:0/14:0/16:1(9Z)); CL(16:0/16:0/14:0/17:0cycw7c); CL(16:0/16:0/14:0/18:1(9Z)); CL(16:0/16:0/14:0/19:0cycv8c); CL(16:0/16:0/16:0/16:0); CL(16:0/16:0/16:0/16:1(9Z)); CL(16:0/16:0/16:0/17:0cycw7c); CL(16:0/16:0/16:0/18:1(9Z)); CL(16:0/16:0/16:0/19:0cycv8c); CL(16:0/16:0/16:1(9Z)/14:0); CL(16:0/16:0/16:1(9Z)/15:0cyclo); CL(16:0/16:0/16:1(9Z)/16:0); CL(16:0/16:0/16:1(9Z)/16:1(9Z)); CL(16:0/16:0/16:1(9Z)/17:0cycw7c); CL(16:0/16:0/16:1(9Z)/18:1(9Z)); CL(16:0/16:0/16:1(9Z)/19:0cycv8c); CL(16:0/16:0/17:0cycw7c/14:0); CL(16:0/16:0/17:0cycw7c/15:0cyclo); CL(16:0/16:0/17:0cycw7c/16:0); CL(16:0/16:0/17:0cycw7c/16:1(9Z)); CL(16:0/16:0/17:0cycw7c/17:0cycw7c); CL(16:0/16:0/17:0cycw7c/18:1(9Z)); CL(16:0/16:0/17:0cycw7c/19:0cycv8c); CL(16:0/16:0/18:1(9Z)/14:0); CL(16:0/16:0/18:1(9Z)/15:0cyclo); CL(16:0/16:0/18:1(9Z)/16:0); CL(16:0/16:0/18:1(9Z)/16:1(9Z)); CL(16:0/16:0/18:1(9Z)/17:0cycw7c); CL(16:0/16:0/18:1(9Z)/18:1(9Z)); CL(16:0/16:0/18:1(9Z)/19:0cycv8c); CL(16:0/16:0/19:0cycv8c/14:0); CL(16:0/16:0/19:0cycv8c/15:0cyclo); CL(16:0/16:0/19:0cycv8c/16:0); CL(16:0/16:0/19:0cycv8c/16:1(9Z)); CL(16:0/16:0/19:0cycv8c/17:0cycw7c); CL(16:0/16:0/19:0cycv8c/18:1(9Z)); CL(16:0/16:1(9Z)/14:0/14:0); CL(16:0/16:1(9Z)/14:0/16:0); CL(16:0/16:1(9Z)/14:0/16:1(9Z)); CL(16:0/16:1(9Z)/16:0/14:0); CL(16:0/16:1(9Z)/16:0/16:1(9Z)); CL(16:0/16:1(9Z)/16:0/17:0cycw7c); CL(16:0/16:1(9Z)/16:0/18:1(9Z)); CL(16:0/16:1(9Z)/16:0/19:0cycv8c); CL(16:0/16:1(9Z)/16:1(9Z)/14:0); CL(16:0/16:1(9Z)/16:1(9Z)/16:0); CL(16:0/16:1(9Z)/16:1(9Z)/16:1(9Z)); CL(16:0/16:1(9Z)/16:1(9Z)/17:0cycw7c); CL(16:0/16:1(9Z)/16:1(9Z)/18:1(9Z)); CL(16:0/16:1(9Z)/16:1(9Z)/19:0cycv8c); CL(16:0/16:1(9Z)/17:0cycw7c/16:0); CL(16:0/16:1(9Z)/17:0cycw7c/16:1(9Z)); CL(16:0/16:1(9Z)/17:0cycw7c/17:0cycw7c); CL(16:0/16:1(9Z)/18:1(9Z)/16:0); CL(16:0/16:1(9Z)/18:1(9Z)/16:1(9Z)); CL(16:0/16:1(9Z)/18:1(9Z)/18:1(9Z)); CL(16:0/16:1(9Z)/19:0cycv8c/16:0); CL(16:0/16:1(9Z)/19:0cycv8c/16:1(9Z)); CL(16:0/16:1(9Z)/19:0cycv8c/19:0cycv8c); CL(16:0/17:0cycw7c/14:0/16:0); CL(16:0/17:0cycw7c/14:0/17:0cycw7c); CL(16:0/17:0cycw7c/16:0/14:0); CL(16:0/17:0cycw7c/16:0/17:0cycw7c); CL(16:0/17:0cycw7c/16:1(9Z)/16:1(9Z)); CL(16:0/17:0cycw7c/16:1(9Z)/17:0cycw7c); CL(16:0/17:0cycw7c/17:0cycw7c/14:0); CL(16:0/17:0cycw7c/17:0cycw7c/16:1(9Z)); CL(16:0/17:0cycw7c/17:0cycw7c/17:0cycw7c); CL(16:0/17:0cycw7c/17:0cycw7c/18:1(9Z)); CL(16:0/17:0cycw7c/17:0cycw7c/19:0cycv8c); CL(16:0/17:0cycw7c/18:1(9Z)/17:0cycw7c); CL(16:0/17:0cycw7c/18:1(9Z)/18:1(9Z)); CL(16:0/17:0cycw7c/19:0cycv8c/17:0cycw7c); CL(16:0/17:0cycw7c/19:0cycv8c/19:0cycv8c); CL(16:0/18:1(9Z)/14:0/14:0); CL(16:0/18:1(9Z)/14:0/16:0); CL(16:0/18:1(9Z)/14:0/18:1(9Z)); CL(16:0/18:1(9Z)/16:0/14:0); CL(16:0/18:1(9Z)/16:0/17:0cycw7c); CL(16:0/18:1(9Z)/16:0/18:1(9Z)); CL(16:0/18:1(9Z)/16:0/19:0cycv8c); CL(16:0/18:1(9Z)/16:1(9Z)/16:1(9Z)); CL(16:0/18:1(9Z)/16:1(9Z)/18:1(9Z)); CL(16:0/18:1(9Z)/17:0cycw7c/16:0); CL(16:0/18:1(9Z)/17:0cycw7c/17:0cycw7c); CL(16:0/18:1(9Z)/17:0cycw7c/18:1(9Z)); CL(16:0/18:1(9Z)/18:1(9Z)/14:0); CL(16:0/18:1(9Z)/18:1(9Z)/16:0); CL(16:0/18:1(9Z)/18:1(9Z)/16:1(9Z)); CL(16:0/18:1(9Z)/18:1(9Z)/17:0cycw7c); CL(16:0/18:1(9Z)/18:1(9Z)/18:1(9Z)); CL(16:0/18:1(9Z)/18:1(9Z)/19:0cycv8c); CL(16:0/18:1(9Z)/19:0cycv8c/16:0); CL(16:0/18:1(9Z)/19:0cycv8c/18:1(9Z)); CL(16:0/18:1(9Z)/19:0cycv8c/19:0cycv8c); CL(16:0/19:0cycv8c/14:0/14:0); CL(16:0/19:0cycv8c/14:0/16:0); CL(16:0/19:0cycv8c/14:0/19:0cycv8c); CL(16:0/19:0cycv8c/16:0/14:0); CL(16:0/19:0cycv8c/16:0/17:0cycw7c); CL(16:0/19:0cycv8c/16:1(9Z)/16:1(9Z)); CL(16:0/19:0cycv8c/16:1(9Z)/19:0cycv8c); CL(16:0/19:0cycv8c/17:0cycw7c/16:0); CL(16:0/19:0cycv8c/17:0cycw7c/17:0cycw7c); CL(16:0/19:0cycv8c/17:0cycw7c/19:0cycv8c); CL(16:0/19:0cycv8c/18:1(9Z)/18:1(9Z)); CL(16:0/19:0cycv8c/18:1(9Z)/19:0cycv8c); CL(16:0/19:0cycv8c/19:0cycv8c/14:0); CL(16:0/19:0cycv8c/19:0cycv8c/16:1(9Z)); CL(16:0/19:0cycv8c/19:0cycv8c/17:0cycw7c); CL(16:0/19:0cycv8c/19:0cycv8c/18:1(9Z)); CL(16:1(9Z)/14:0(3-OH)/16:1(9Z)/14:0(3-OH)); CL(16:1(9Z)/14:0/14:0/16:1(9Z)); CL(16:1(9Z)/14:0/14:0/18:1(9Z)); CL(16:1(9Z)/14:0/14:0/19:0cycv8c); CL(16:1(9Z)/14:0/16:1(9Z)/14:0); CL(16:1(9Z)/14:0/17:0cycw7c/17:0cycw7c); CL(16:1(9Z)/14:0/18:1(9Z)/14:0); CL(16:1(9Z)/14:0/18:1(9Z)/18:1(9Z)); CL(16:1(9Z)/14:0/19:0cycv8c/14:0); CL(16:1(9Z)/14:0/19:0cycv8c/19:0cycv8c); CL(16:1(9Z)/15:0cyclo/14:0/15:0cyclo); CL(16:1(9Z)/15:0cyclo/14:0/16:1(9Z)); CL(16:1(9Z)/15:0cyclo/15:0cyclo/14:0); CL(16:1(9Z)/15:0cyclo/15:0cyclo/17:0cycw7c); CL(16:1(9Z)/15:0cyclo/15:0cyclo/18:1(9Z)); CL(16:1(9Z)/15:0cyclo/15:0cyclo/19:0cycv8c); CL(16:1(9Z)/15:0cyclo/16:0/16:1(9Z)); CL(16:1(9Z)/15:0cyclo/16:1(9Z)/14:0); CL(16:1(9Z)/15:0cyclo/16:1(9Z)/15:0cyclo); CL(16:1(9Z)/15:0cyclo/16:1(9Z)/16:0); CL(16:1(9Z)/15:0cyclo/16:1(9Z)/16:1(9Z)); CL(16:1(9Z)/15:0cyclo/16:1(9Z)/17:0cycw7c); CL(16:1(9Z)/15:0cyclo/16:1(9Z)/18:1(9Z)); CL(16:1(9Z)/15:0cyclo/16:1(9Z)/19:0cycv8c); CL(16:1(9Z)/15:0cyclo/17:0cycw7c/15:0cyclo); CL(16:1(9Z)/15:0cyclo/17:0cycw7c/16:1(9Z)); CL(16:1(9Z)/15:0cyclo/17:0cycw7c/17:0cycw7c); CL(16:1(9Z)/15:0cyclo/18:1(9Z)/15:0cyclo); CL(16:1(9Z)/15:0cyclo/18:1(9Z)/16:1(9Z)); CL(16:1(9Z)/15:0cyclo/18:1(9Z)/18:1(9Z)); CL(16:1(9Z)/15:0cyclo/19:0cycv8c/15:0cyclo); CL(16:1(9Z)/15:0cyclo/19:0cycv8c/16:1(9Z)); CL(16:1(9Z)/15:0cyclo/19:0cycv8c/19:0cycv8c); CL(16:1(9Z)/16:0/14:0/14:0); CL(16:1(9Z)/16:0/14:0/16:0); CL(16:1(9Z)/16:0/14:0/16:1(9Z)); CL(16:1(9Z)/16:0/16:0/14:0); CL(16:1(9Z)/16:0/16:0/17:0cycw7c); CL(16:1(9Z)/16:0/16:0/18:1(9Z)); CL(16:1(9Z)/16:0/16:0/19:0cycv8c); CL(16:1(9Z)/16:0/16:1(9Z)/14:0); CL(16:1(9Z)/16:0/16:1(9Z)/16:0); CL(16:1(9Z)/16:0/16:1(9Z)/16:1(9Z)); CL(16:1(9Z)/16:0/16:1(9Z)/17:0cycw7c); CL(16:1(9Z)/16:0/16:1(9Z)/18:1(9Z)); CL(16:1(9Z)/16:0/16:1(9Z)/19:0cycv8c); CL(16:1(9Z)/16:0/17:0cycw7c/16:0); CL(16:1(9Z)/16:0/17:0cycw7c/16:1(9Z)); CL(16:1(9Z)/16:0/17:0cycw7c/17:0cycw7c); CL(16:1(9Z)/16:0/18:1(9Z)/16:0); CL(16:1(9Z)/16:0/18:1(9Z)/16:1(9Z)); CL(16:1(9Z)/16:0/18:1(9Z)/18:1(9Z)); CL(16:1(9Z)/16:0/19:0cycv8c/16:0); CL(16:1(9Z)/16:0/19:0cycv8c/16:1(9Z)); CL(16:1(9Z)/16:0/19:0cycv8c/19:0cycv8c); CL(16:1(9Z)/16:1(9Z)/14:0/14:0); CL(16:1(9Z)/16:1(9Z)/14:0/15:0cyclo); CL(16:1(9Z)/16:1(9Z)/14:0/16:0); CL(16:1(9Z)/16:1(9Z)/14:0/16:1(9Z)); CL(16:1(9Z)/16:1(9Z)/14:0/17:0cycw7c); CL(16:1(9Z)/16:1(9Z)/14:0/18:1(9Z)); CL(16:1(9Z)/16:1(9Z)/14:0/19:0cycv8c); CL(16:1(9Z)/16:1(9Z)/16:1(9Z)/14:0); CL(16:1(9Z)/16:1(9Z)/16:1(9Z)/17:0cycw7c); CL(16:1(9Z)/16:1(9Z)/16:1(9Z)/18:1(9Z)); CL(16:1(9Z)/16:1(9Z)/16:1(9Z)/19:0cycv8c); CL(16:1(9Z)/16:1(9Z)/17:0cycw7c/14:0); CL(16:1(9Z)/16:1(9Z)/17:0cycw7c/15:0cyclo); CL(16:1(9Z)/16:1(9Z)/17:0cycw7c/16:0); CL(16:1(9Z)/16:1(9Z)/17:0cycw7c/16:1(9Z)); CL(16:1(9Z)/16:1(9Z)/17:0cycw7c/17:0cycw7c); CL(16:1(9Z)/16:1(9Z)/17:0cycw7c/18:1(9Z)); CL(16:1(9Z)/16:1(9Z)/17:0cycw7c/19:0cycv8c); CL(16:1(9Z)/16:1(9Z)/18:1(9Z)/14:0); CL(16:1(9Z)/16:1(9Z)/18:1(9Z)/15:0cyclo); CL(16:1(9Z)/16:1(9Z)/18:1(9Z)/16:0); CL(16:1(9Z)/16:1(9Z)/18:1(9Z)/16:1(9Z)); CL(16:1(9Z)/16:1(9Z)/18:1(9Z)/17:0cycw7c); CL(16:1(9Z)/16:1(9Z)/18:1(9Z)/18:1(9Z)); CL(16:1(9Z)/16:1(9Z)/18:1(9Z)/19:0cycv8c); CL(16:1(9Z)/16:1(9Z)/19:0cycv8c/14:0); CL(16:1(9Z)/16:1(9Z)/19:0cycv8c/15:0cyclo); CL(16:1(9Z)/16:1(9Z)/19:0cycv8c/16:0); CL(16:1(9Z)/16:1(9Z)/19:0cycv8c/16:1(9Z)); CL(16:1(9Z)/16:1(9Z)/19:0cycv8c/17:0cycw7c); CL(16:1(9Z)/16:1(9Z)/19:0cycv8c/18:1(9Z)); CL(16:1(9Z)/16:1(9Z)/19:0cycv8c/19:0cycv8c); CL(16:1(9Z)/17:0cycw7c/14:0/16:1(9Z)); CL(16:1(9Z)/17:0cycw7c/14:0/17:0cycw7c); CL(16:1(9Z)/17:0cycw7c/16:1(9Z)/14:0); CL(16:1(9Z)/17:0cycw7c/16:1(9Z)/17:0cycw7c); CL(16:1(9Z)/17:0cycw7c/17:0cycw7c/14:0); CL(16:1(9Z)/17:0cycw7c/17:0cycw7c/16:1(9Z)); CL(16:1(9Z)/17:0cycw7c/17:0cycw7c/17:0cycw7c); CL(16:1(9Z)/17:0cycw7c/17:0cycw7c/18:1(9Z)); CL(16:1(9Z)/17:0cycw7c/17:0cycw7c/19:0cycv8c); CL(16:1(9Z)/17:0cycw7c/18:1(9Z)/17:0cycw7c); CL(16:1(9Z)/17:0cycw7c/18:1(9Z)/18:1(9Z)); CL(16:1(9Z)/17:0cycw7c/19:0cycv8c/17:0cycw7c); CL(16:1(9Z)/17:0cycw7c/19:0cycv8c/19:0cycv8c); CL(16:1(9Z)/18:1(9Z)/14:0/14:0); CL(16:1(9Z)/18:1(9Z)/14:0/16:1(9Z)); CL(16:1(9Z)/18:1(9Z)/14:0/18:1(9Z)); CL(16:1(9Z)/18:1(9Z)/16:1(9Z)/14:0); CL(16:1(9Z)/18:1(9Z)/16:1(9Z)/17:0cycw7c); CL(16:1(9Z)/18:1(9Z)/16:1(9Z)/18:1(9Z)); CL(16:1(9Z)/18:1(9Z)/16:1(9Z)/19:0cycv8c); CL(16:1(9Z)/18:1(9Z)/17:0cycw7c/16:1(9Z)); CL(16:1(9Z)/18:1(9Z)/17:0cycw7c/17:0cycw7c); CL(16:1(9Z)/18:1(9Z)/17:0cycw7c/18:1(9Z)); CL(16:1(9Z)/18:1(9Z)/18:1(9Z)/14:0); CL(16:1(9Z)/18:1(9Z)/18:1(9Z)/16:1(9Z)); CL(16:1(9Z)/18:1(9Z)/18:1(9Z)/17:0cycw7c); CL(16:1(9Z)/18:1(9Z)/18:1(9Z)/18:1(9Z)); CL(16:1(9Z)/18:1(9Z)/18:1(9Z)/19:0cycv8c); CL(16:1(9Z)/18:1(9Z)/19:0cycv8c/16:1(9Z)); CL(16:1(9Z)/18:1(9Z)/19:0cycv8c/18:1(9Z)); CL(16:1(9Z)/18:1(9Z)/19:0cycv8c/19:0cycv8c); CL(16:1(9Z)/19:0cycv8c/14:0/14:0); CL(16:1(9Z)/19:0cycv8c/14:0/16:1(9Z)); CL(16:1(9Z)/19:0cycv8c/14:0/19:0cycv8c); CL(16:1(9Z)/19:0cycv8c/16:1(9Z)/14:0); CL(16:1(9Z)/19:0cycv8c/16:1(9Z)/17:0cycw7c); CL(16:1(9Z)/19:0cycv8c/16:1(9Z)/19:0cycv8c); CL(16:1(9Z)/19:0cycv8c/17:0cycw7c/16:1(9Z)); CL(16:1(9Z)/19:0cycv8c/17:0cycw7c/17:0cycw7c); CL(16:1(9Z)/19:0cycv8c/17:0cycw7c/19:0cycv8c); CL(16:1(9Z)/19:0cycv8c/18:1(9Z)/18:1(9Z)); CL(16:1(9Z)/19:0cycv8c/18:1(9Z)/19:0cycv8c); CL(16:1(9Z)/19:0cycv8c/19:0cycv8c/14:0); CL(16:1(9Z)/19:0cycv8c/19:0cycv8c/16:1(9Z)); CL(16:1(9Z)/19:0cycv8c/19:0cycv8c/17:0cycw7c); CL(16:1(9Z)/19:0cycv8c/19:0cycv8c/18:1(9Z)); CL(17:0cycw7c/10:0(3-OH)/17:0cycw7c/10:0(3-OH)); CL(17:0cycw7c/12:0(3-OH)/17:0cycw7c/12:0(3-OH)); CL(17:0cycw7c/15:0cyclo/14:0/14:0); CL(17:0cycw7c/15:0cyclo/14:0/17:0cycw7c); CL(17:0cycw7c/15:0cyclo/16:0/17:0cycw7c); CL(17:0cycw7c/15:0cyclo/16:1(9Z)/17:0cycw7c); CL(17:0cycw7c/15:0cyclo/17:0cycw7c/14:0); CL(17:0cycw7c/15:0cyclo/17:0cycw7c/15:0cyclo); CL(17:0cycw7c/15:0cyclo/17:0cycw7c/16:0); CL(17:0cycw7c/15:0cyclo/17:0cycw7c/16:1(9Z)); CL(17:0cycw7c/15:0cyclo/17:0cycw7c/17:0cycw7c); CL(17:0cycw7c/15:0cyclo/17:0cycw7c/18:1(9Z)); CL(17:0cycw7c/15:0cyclo/17:0cycw7c/19:0cycv8c); CL(17:0cycw7c/15:0cyclo/18:1(9Z)/17:0cycw7c); CL(17:0cycw7c/15:0cyclo/19:0cycv8c/17:0cycw7c); CL(17:0cycw7c/16:0/14:0/16:0); CL(17:0cycw7c/16:0/14:0/17:0cycw7c); CL(17:0cycw7c/16:0/16:0/14:0); CL(17:0cycw7c/16:0/16:0/17:0cycw7c); CL(17:0cycw7c/16:0/16:1(9Z)/17:0cycw7c); CL(17:0cycw7c/16:0/17:0cycw7c/14:0); CL(17:0cycw7c/16:0/17:0cycw7c/16:0); CL(17:0cycw7c/16:0/17:0cycw7c/16:1(9Z)); CL(17:0cycw7c/16:0/17:0cycw7c/17:0cycw7c); CL(17:0cycw7c/16:0/17:0cycw7c/18:1(9Z)); CL(17:0cycw7c/16:0/17:0cycw7c/19:0cycv8c); CL(17:0cycw7c/16:0/18:1(9Z)/17:0cycw7c); CL(17:0cycw7c/16:0/19:0cycv8c/17:0cycw7c); CL(17:0cycw7c/16:1(9Z)/14:0/16:1(9Z)); CL(17:0cycw7c/16:1(9Z)/14:0/17:0cycw7c); CL(17:0cycw7c/16:1(9Z)/16:1(9Z)/14:0); CL(17:0cycw7c/16:1(9Z)/17:0cycw7c/14:0); CL(17:0cycw7c/16:1(9Z)/17:0cycw7c/16:1(9Z)); CL(17:0cycw7c/16:1(9Z)/17:0cycw7c/17:0cycw7c); CL(17:0cycw7c/16:1(9Z)/17:0cycw7c/18:1(9Z)); CL(17:0cycw7c/16:1(9Z)/17:0cycw7c/19:0cycv8c); CL(17:0cycw7c/16:1(9Z)/18:1(9Z)/17:0cycw7c); CL(17:0cycw7c/16:1(9Z)/19:0cycv8c/17:0cycw7c); CL(17:0cycw7c/17:0cycw7c/14:0/15:0cyclo); CL(17:0cycw7c/17:0cycw7c/14:0/16:0); CL(17:0cycw7c/17:0cycw7c/14:0/16:1(9Z)); CL(17:0cycw7c/17:0cycw7c/14:0/17:0cycw7c); CL(17:0cycw7c/17:0cycw7c/14:0/18:1(9Z)); CL(17:0cycw7c/17:0cycw7c/14:0/19:0cycv8c); CL(17:0cycw7c/17:0cycw7c/17:0cycw7c/14:0); CL(17:0cycw7c/17:0cycw7c/17:0cycw7c/17:0cycw7c); CL(17:0cycw7c/18:1(9Z)/14:0/14:0); CL(17:0cycw7c/18:1(9Z)/14:0/17:0cycw7c); CL(17:0cycw7c/18:1(9Z)/14:0/18:1(9Z)); CL(17:0cycw7c/18:1(9Z)/17:0cycw7c/14:0); CL(17:0cycw7c/18:1(9Z)/17:0cycw7c/17:0cycw7c); CL(17:0cycw7c/18:1(9Z)/17:0cycw7c/18:1(9Z)); CL(17:0cycw7c/18:1(9Z)/17:0cycw7c/19:0cycv8c); CL(17:0cycw7c/18:1(9Z)/18:1(9Z)/14:0); CL(17:0cycw7c/18:1(9Z)/19:0cycv8c/17:0cycw7c); CL(17:0cycw7c/19:0cycv8c/14:0/14:0); CL(17:0cycw7c/19:0cycv8c/14:0/17:0cycw7c); CL(17:0cycw7c/19:0cycv8c/14:0/19:0cycv8c); CL(17:0cycw7c/19:0cycv8c/17:0cycw7c/14:0); CL(17:0cycw7c/19:0cycv8c/17:0cycw7c/19:0cycv8c); CL(17:0cycw7c/19:0cycv8c/19:0cycv8c/14:0); CL(17:0cycw7c/19:iso/17:0cycw7c/19:iso); CL(18:1(11Z)/19:0/18:1(11Z)/19:0); CL(18:1(9Z)/12:0(3-OH)/18:1(9Z)/12:0(3-OH)); CL(18:1(9Z)/14:0/14:0/14:0); CL(18:1(9Z)/14:0/14:0/17:0cycw7c); CL(18:1(9Z)/14:0/14:0/18:1(9Z)); CL(18:1(9Z)/14:0/14:0/19:0cycv8c); CL(18:1(9Z)/14:0/17:0cycw7c/14:0); CL(18:1(9Z)/14:0/17:0cycw7c/17:0cycw7c); CL(18:1(9Z)/14:0/18:1(9Z)/14:0); CL(18:1(9Z)/14:0/19:0cycv8c/14:0); CL(18:1(9Z)/14:0/19:0cycv8c/19:0cycv8c); CL(18:1(9Z)/15:0cyclo/14:0/15:0cyclo); CL(18:1(9Z)/15:0cyclo/14:0/18:1(9Z)); CL(18:1(9Z)/15:0cyclo/15:0cyclo/14:0); CL(18:1(9Z)/15:0cyclo/15:0cyclo/17:0cycw7c); CL(18:1(9Z)/15:0cyclo/15:0cyclo/19:0cycv8c); CL(18:1(9Z)/15:0cyclo/16:0/18:1(9Z)); CL(18:1(9Z)/15:0cyclo/16:1(9Z)/18:1(9Z)); CL(18:1(9Z)/15:0cyclo/17:0cycw7c/15:0cyclo); CL(18:1(9Z)/15:0cyclo/17:0cycw7c/17:0cycw7c); CL(18:1(9Z)/15:0cyclo/17:0cycw7c/18:1(9Z)); CL(18:1(9Z)/15:0cyclo/18:1(9Z)/14:0); CL(18:1(9Z)/15:0cyclo/18:1(9Z)/15:0cyclo); CL(18:1(9Z)/15:0cyclo/18:1(9Z)/16:0); CL(18:1(9Z)/15:0cyclo/18:1(9Z)/16:1(9Z)); CL(18:1(9Z)/15:0cyclo/18:1(9Z)/17:0cycw7c); CL(18:1(9Z)/15:0cyclo/18:1(9Z)/18:1(9Z)); CL(18:1(9Z)/15:0cyclo/18:1(9Z)/19:0cycv8c); CL(18:1(9Z)/15:0cyclo/19:0cycv8c/15:0cyclo); CL(18:1(9Z)/15:0cyclo/19:0cycv8c/18:1(9Z)); CL(18:1(9Z)/15:0cyclo/19:0cycv8c/19:0cycv8c); CL(18:1(9Z)/16:0/14:0/14:0); CL(18:1(9Z)/16:0/14:0/16:0); CL(18:1(9Z)/16:0/14:0/18:1(9Z)); CL(18:1(9Z)/16:0/16:0/14:0); CL(18:1(9Z)/16:0/16:0/17:0cycw7c); CL(18:1(9Z)/16:0/16:0/19:0cycv8c); CL(18:1(9Z)/16:0/16:1(9Z)/18:1(9Z)); CL(18:1(9Z)/16:0/17:0cycw7c/16:0); CL(18:1(9Z)/16:0/17:0cycw7c/17:0cycw7c); CL(18:1(9Z)/16:0/17:0cycw7c/18:1(9Z)); CL(18:1(9Z)/16:0/18:1(9Z)/14:0); CL(18:1(9Z)/16:0/18:1(9Z)/16:0); CL(18:1(9Z)/16:0/18:1(9Z)/16:1(9Z)); CL(18:1(9Z)/16:0/18:1(9Z)/17:0cycw7c); CL(18:1(9Z)/16:0/18:1(9Z)/18:1(9Z)); CL(18:1(9Z)/16:0/18:1(9Z)/19:0cycv8c); CL(18:1(9Z)/16:0/19:0cycv8c/16:0); CL(18:1(9Z)/16:0/19:0cycv8c/18:1(9Z)); CL(18:1(9Z)/16:0/19:0cycv8c/19:0cycv8c); CL(18:1(9Z)/16:1(9Z)/14:0/14:0); CL(18:1(9Z)/16:1(9Z)/14:0/16:1(9Z)); CL(18:1(9Z)/16:1(9Z)/14:0/18:1(9Z)); CL(18:1(9Z)/16:1(9Z)/16:1(9Z)/14:0); CL(18:1(9Z)/16:1(9Z)/16:1(9Z)/17:0cycw7c); CL(18:1(9Z)/16:1(9Z)/16:1(9Z)/19:0cycv8c); CL(18:1(9Z)/16:1(9Z)/17:0cycw7c/16:1(9Z)); CL(18:1(9Z)/16:1(9Z)/17:0cycw7c/17:0cycw7c); CL(18:1(9Z)/16:1(9Z)/17:0cycw7c/18:1(9Z)); CL(18:1(9Z)/16:1(9Z)/18:1(9Z)/14:0); CL(18:1(9Z)/16:1(9Z)/18:1(9Z)/16:1(9Z)); CL(18:1(9Z)/16:1(9Z)/18:1(9Z)/17:0cycw7c); CL(18:1(9Z)/16:1(9Z)/18:1(9Z)/18:1(9Z)); CL(18:1(9Z)/16:1(9Z)/18:1(9Z)/19:0cycv8c); CL(18:1(9Z)/16:1(9Z)/19:0cycv8c/16:1(9Z)); CL(18:1(9Z)/16:1(9Z)/19:0cycv8c/18:1(9Z)); CL(18:1(9Z)/16:1(9Z)/19:0cycv8c/19:0cycv8c); CL(18:1(9Z)/17:0cycw7c/14:0/14:0); CL(18:1(9Z)/17:0cycw7c/14:0/17:0cycw7c); CL(18:1(9Z)/17:0cycw7c/14:0/18:1(9Z)); CL(18:1(9Z)/17:0cycw7c/17:0cycw7c/14:0); CL(18:1(9Z)/17:0cycw7c/17:0cycw7c/17:0cycw7c); CL(18:1(9Z)/17:0cycw7c/17:0cycw7c/18:1(9Z)); CL(18:1(9Z)/17:0cycw7c/17:0cycw7c/19:0cycv8c); CL(18:1(9Z)/17:0cycw7c/18:1(9Z)/14:0); CL(18:1(9Z)/17:0cycw7c/18:1(9Z)/17:0cycw7c); CL(18:1(9Z)/17:0cycw7c/19:0cycv8c/17:0cycw7c); CL(18:1(9Z)/18:1(9Z)/14:0/14:0); CL(18:1(9Z)/18:1(9Z)/14:0/15:0cyclo); CL(18:1(9Z)/18:1(9Z)/14:0/16:0); CL(18:1(9Z)/18:1(9Z)/14:0/16:1(9Z)); CL(18:1(9Z)/18:1(9Z)/14:0/17:0cycw7c); CL(18:1(9Z)/18:1(9Z)/14:0/18:1(9Z)); CL(18:1(9Z)/18:1(9Z)/14:0/19:0cycv8c); CL(18:1(9Z)/18:1(9Z)/17:0cycw7c/14:0); CL(18:1(9Z)/18:1(9Z)/17:0cycw7c/15:0cyclo); CL(18:1(9Z)/18:1(9Z)/17:0cycw7c/16:0); CL(18:1(9Z)/18:1(9Z)/17:0cycw7c/16:1(9Z)); CL(18:1(9Z)/18:1(9Z)/17:0cycw7c/17:0cycw7c); CL(18:1(9Z)/18:1(9Z)/17:0cycw7c/18:1(9Z)); CL(18:1(9Z)/18:1(9Z)/17:0cycw7c/19:0cycv8c); CL(18:1(9Z)/18:1(9Z)/18:1(9Z)/14:0); CL(18:1(9Z)/18:1(9Z)/18:1(9Z)/17:0cycw7c); CL(18:1(9Z)/18:1(9Z)/18:1(9Z)/18:1(9Z)); CL(18:1(9Z)/18:1(9Z)/19:0cycv8c/14:0); CL(18:1(9Z)/18:1(9Z)/19:0cycv8c/15:0cyclo); CL(18:1(9Z)/18:1(9Z)/19:0cycv8c/16:0); CL(18:1(9Z)/18:1(9Z)/19:0cycv8c/16:1(9Z)); CL(18:1(9Z)/18:1(9Z)/19:0cycv8c/17:0cycw7c); CL(18:1(9Z)/19:0cycv8c/14:0/14:0); CL(18:1(9Z)/19:0cycv8c/14:0/18:1(9Z)); CL(18:1(9Z)/19:0cycv8c/14:0/19:0cycv8c); CL(18:1(9Z)/19:0cycv8c/17:0cycw7c/17:0cycw7c); CL(18:1(9Z)/19:0cycv8c/17:0cycw7c/18:1(9Z)); CL(18:1(9Z)/19:0cycv8c/18:1(9Z)/14:0); CL(18:1(9Z)/19:0cycv8c/18:1(9Z)/17:0cycw7c); CL(18:1(9Z)/19:0cycv8c/19:0cycv8c/14:0); CL(19:0/16:1(9Z)/19:0/16:1(9Z)); CL(19:0/18:1(11Z)/19:0/18:1(11Z)); CL(19:0cycv8c/10:0(3-OH)/19:0cycv8c/10:0(3-OH)); CL(19:0cycv8c/12:0(3-OH)/19:0cycv8c/12:0(3-OH)); CL(19:0cycv8c/14:0/14:0/17:0cycw7c); CL(19:0cycv8c/14:0/14:0/19:0cycv8c); CL(19:0cycv8c/14:0/17:0cycw7c/14:0); CL(19:0cycv8c/14:0/17:0cycw7c/17:0cycw7c); CL(19:0cycv8c/14:0/19:0cycv8c/14:0); CL(19:0cycv8c/15:0cyclo/14:0/15:0cyclo); CL(19:0cycv8c/15:0cyclo/14:0/19:0cycv8c); CL(19:0cycv8c/15:0cyclo/15:0cyclo/14:0); CL(19:0cycv8c/15:0cyclo/15:0cyclo/17:0cycw7c); CL(19:0cycv8c/15:0cyclo/16:0/19:0cycv8c); CL(19:0cycv8c/15:0cyclo/16:1(9Z)/19:0cycv8c); CL(19:0cycv8c/15:0cyclo/17:0cycw7c/15:0cyclo); CL(19:0cycv8c/15:0cyclo/17:0cycw7c/17:0cycw7c); CL(19:0cycv8c/15:0cyclo/18:1(9Z)/19:0cycv8c); CL(19:0cycv8c/15:0cyclo/19:0cycv8c/14:0); CL(19:0cycv8c/15:0cyclo/19:0cycv8c/15:0cyclo); CL(19:0cycv8c/15:0cyclo/19:0cycv8c/16:0); CL(19:0cycv8c/15:0cyclo/19:0cycv8c/16:1(9Z)); CL(19:0cycv8c/15:0cyclo/19:0cycv8c/18:1(9Z)); CL(19:0cycv8c/15:0cyclo/19:0cycv8c/19:0cycv8c); CL(19:0cycv8c/16:0/14:0/14:0); CL(19:0cycv8c/16:0/14:0/16:0); CL(19:0cycv8c/16:0/14:0/19:0cycv8c); CL(19:0cycv8c/16:0/16:0/14:0); CL(19:0cycv8c/16:0/16:0/17:0cycw7c); CL(19:0cycv8c/16:0/16:1(9Z)/19:0cycv8c); CL(19:0cycv8c/16:0/17:0cycw7c/16:0); CL(19:0cycv8c/16:0/17:0cycw7c/17:0cycw7c); CL(19:0cycv8c/16:0/17:0cycw7c/19:0cycv8c); CL(19:0cycv8c/16:0/18:1(9Z)/19:0cycv8c); CL(19:0cycv8c/16:0/19:0cycv8c/14:0); CL(19:0cycv8c/16:0/19:0cycv8c/16:1(9Z)); CL(19:0cycv8c/16:0/19:0cycv8c/17:0cycw7c); CL(19:0cycv8c/16:0/19:0cycv8c/18:1(9Z)); CL(19:0cycv8c/16:1(9Z)/14:0/14:0); CL(19:0cycv8c/16:1(9Z)/14:0/16:1(9Z)); CL(19:0cycv8c/16:1(9Z)/14:0/19:0cycv8c); CL(19:0cycv8c/16:1(9Z)/16:1(9Z)/14:0); CL(19:0cycv8c/16:1(9Z)/16:1(9Z)/17:0cycw7c); CL(19:0cycv8c/16:1(9Z)/17:0cycw7c/16:1(9Z)); CL(19:0cycv8c/16:1(9Z)/17:0cycw7c/17:0cycw7c); CL(19:0cycv8c/16:1(9Z)/17:0cycw7c/19:0cycv8c); CL(19:0cycv8c/16:1(9Z)/18:1(9Z)/19:0cycv8c); CL(19:0cycv8c/16:1(9Z)/19:0cycv8c/14:0); CL(19:0cycv8c/16:1(9Z)/19:0cycv8c/16:1(9Z)); CL(19:0cycv8c/16:1(9Z)/19:0cycv8c/17:0cycw7c); CL(19:0cycv8c/16:1(9Z)/19:0cycv8c/18:1(9Z)); CL(19:0cycv8c/17:0cycw7c/14:0/14:0); CL(19:0cycv8c/17:0cycw7c/14:0/17:0cycw7c); CL(19:0cycv8c/17:0cycw7c/14:0/19:0cycv8c); CL(19:0cycv8c/17:0cycw7c/17:0cycw7c/14:0); CL(19:0cycv8c/17:0cycw7c/17:0cycw7c/19:0cycv8c); CL(19:0cycv8c/17:0cycw7c/19:0cycv8c/14:0); CL(19:0cycv8c/17:0cycw7c/19:0cycv8c/17:0cycw7c); CL(19:0cycv8c/18:1(9Z)/14:0/14:0); CL(19:0cycv8c/18:1(9Z)/14:0/18:1(9Z)); CL(19:0cycv8c/18:1(9Z)/14:0/19:0cycv8c); CL(19:0cycv8c/18:1(9Z)/17:0cycw7c/17:0cycw7c); CL(19:0cycv8c/18:1(9Z)/17:0cycw7c/18:1(9Z)); CL(19:0cycv8c/18:1(9Z)/18:1(9Z)/14:0); CL(19:0cycv8c/18:1(9Z)/18:1(9Z)/17:0cycw7c); CL(19:0cycv8c/18:1(9Z)/19:0cycv8c/14:0); CL(19:0cycv8c/19:0cycv8c/14:0/14:0); CL(19:0cycv8c/19:0cycv8c/14:0/15:0cyclo); CL(19:0cycv8c/19:0cycv8c/14:0/16:0); CL(19:0cycv8c/19:0cycv8c/14:0/16:1(9Z)); CL(19:0cycv8c/19:0cycv8c/14:0/17:0cycw7c); CL(19:0cycv8c/19:0cycv8c/14:0/18:1(9Z)); CL(19:0cycv8c/19:0cycv8c/14:0/19:0cycv8c); CL(19:0cycv8c/19:0cycv8c/17:0cycw7c/14:0); CL(19:0cycv8c/19:0cycv8c/17:0cycw7c/16:0); CL(19:0cycv8c/19:0cycv8c/17:0cycw7c/16:1(9Z)); CL(19:0cycv8c/19:0cycv8c/17:0cycw7c/17:0cycw7c); CL(19:0cycv8c/19:0cycv8c/19:0cycv8c/14:0); CL(19:1(9Z)/16:1(9Z)/19:1(9Z)/16:1(9Z)); CL(19:iso/10:0(3-OH)/19:iso/10:0(3-OH)); CL(19:iso/10:0/19:iso/10:0); CL(19:iso/12:0(3-OH)/19:iso/12:0(3-OH)); CL(19:iso/12:0/19:iso/12:0); CL(19:iso/14:0(3-OH)/19:iso/14:0(3-OH)); CL(19:iso/14:0/19:iso/14:0); CL(19:iso/17:0cycw7c/19:0/19:0); CL(19:iso/19:iso/19:iso/19:iso); Cytidine monophosphate; Ethanolamine; Glycerol; PE(15:0/17:0cycw7c); PE(19:0/19:0); PG(10:0(3-OH)/10:0(3-OH)); PG(10:0(3-OH)/10:0); PG(10:0(3-OH)/12:0(3-OH)); PG(10:0(3-OH)/12:0); PG(10:0(3-OH)/14:0(3-OH)); PG(10:0(3-OH)/14:0); PG(10:0(3-OH)/15:0); PG(10:0(3-OH)/15:0cyclo); PG(10:0(3-OH)/16:0); PG(10:0(3-OH)/16:1(9Z)); PG(10:0(3-OH)/17:0cycw7c); PG(10:0(3-OH)/18:1(9Z)); PG(10:0(3-OH)/19:0cycv8c); PG(10:0(3-OH)/19:iso); PG(10:0/10:0(3-OH)); PG(10:0/12:0(3-OH)); PG(10:0/14:0(3-OH)); PG(10:0/19:iso); PG(12:0(3-OH)/10:0(3-OH)); PG(12:0(3-OH)/10:0); PG(12:0(3-OH)/12:0(3-OH)); PG(12:0(3-OH)/12:0); PG(12:0(3-OH)/14:0(3-OH)); PG(12:0(3-OH)/14:0); PG(12:0(3-OH)/15:0); PG(12:0(3-OH)/15:0cyclo); PG(12:0(3-OH)/16:0); PG(12:0(3-OH)/16:1(9Z)); PG(12:0(3-OH)/17:0cycw7c); PG(12:0(3-OH)/18:1(9Z)); PG(12:0(3-OH)/19:0cycv8c); PG(12:0(3-OH)/19:iso); PG(12:0/10:0(3-OH)); PG(12:0/12:0(3-OH)); PG(12:0/12:0); PG(12:0/14:0(3-OH)); PG(12:0/19:iso); PG(14:0(3-OH)/10:0(3-OH)); PG(14:0(3-OH)/10:0); PG(14:0(3-OH)/12:0(3-OH)); PG(14:0(3-OH)/12:0); PG(14:0(3-OH)/14:0(3-OH)); PG(14:0(3-OH)/14:0); PG(14:0(3-OH)/15:0); PG(14:0(3-OH)/15:0cyclo); PG(14:0(3-OH)/16:0); PG(14:0(3-OH)/16:1(9Z)); PG(14:0(3-OH)/17:0cycw7c); PG(14:0(3-OH)/18:1(9Z)); PG(14:0(3-OH)/19:0cycv8c); PG(14:0(3-OH)/19:iso); PG(14:0/10:0(3-OH)); PG(14:0/12:0(3-OH)); PG(14:0/14:0(3-OH)); PG(14:0/14:0); PG(14:0/16:0); PG(14:0/16:1(9Z)); PG(14:0/17:0); PG(14:0/17:0cycw7c); PG(14:0/18:1(11Z)); PG(14:0/19:0); PG(14:0/19:iso); PG(14:1(7Z)/14:1(7Z)); PG(15:0/10:0(3-OH)); PG(15:0/12:0(3-OH)); PG(15:0/14:0(3-OH)); PG(15:0/16:1); PG(15:0/17:0cycw7c); PG(15:0/19:iso); PG(15:0cyclo/10:0(3-OH)); PG(15:0cyclo/12:0(3-OH)); PG(15:0cyclo/14:0(3-OH)); PG(15:0cyclo/15:0cyclo); PG(15:0cyclo/19:iso); PG(16:0/10:0(3-OH)); PG(16:0/12:0(3-OH)); PG(16:0/14:0(3-OH)); PG(16:0/14:0); PG(16:0/16:0); PG(16:0/16:1(9Z)); PG(16:0/17:0); PG(16:0/17:0cycw7c); PG(16:0/18:0); PG(16:0/18:1(11Z)); PG(16:0/19:0); PG(16:0/19:0cycw8c); PG(16:0/19:iso); PG(16:1(9Z)/10:0(3-OH)); PG(16:1(9Z)/12:0(3-OH)); PG(16:1(9Z)/14:0(3-OH)); PG(16:1(9Z)/14:0); PG(16:1(9Z)/16:0); PG(16:1(9Z)/16:1(9Z)); PG(16:1(9Z)/17:0); PG(16:1(9Z)/18:1(11Z)); PG(16:1(9Z)/19:0); PG(16:1(9Z)/19:0cycv8c); PG(16:1(9Z)/19:iso); PG(17:0/14:0); PG(17:0/16:0); PG(17:0/16:1(9Z)); PG(17:0/17:0); PG(17:0/18:1(11Z)); PG(17:0/19:0); PG(17:0cycw7c/10:0(3-OH)); PG(17:0cycw7c/12:0(3-OH)); PG(17:0cycw7c/14:0(3-OH)); PG(17:0cycw7c/19:iso); PG(18:0/18:0); PG(18:1(11Z)/14:0); PG(18:1(11Z)/16:0); PG(18:1(11Z)/16:1(9Z)); PG(18:1(11Z)/17:0); PG(18:1(11Z)/18:1(11Z)); PG(18:1(11Z)/19:0); PG(18:1(9Z)/10:0(3-OH)); PG(18:1(9Z)/12:0(3-OH)); PG(18:1(9Z)/14:0(3-OH)); PG(18:1(9Z)/15:0cyclo); PG(18:1(9Z)/16:0); PG(18:1(9Z)/16:1(9Z)); PG(18:1(9Z)/18:1(9Z)); PG(18:1(9Z)/19:iso); PG(18:2(9Z,12Z)/18:2(9Z,12Z)); PG(19:0/14:0); PG(19:0/16:0); PG(19:0/16:1(9Z)); PG(19:0/17:0); PG(19:0/18:1(11Z)); PG(19:0/19:0); PG(19:0cycv8c/10:0(3-OH)); PG(19:0cycv8c/12:0(3-OH)); PG(19:0cycv8c/14:0(3-OH)); PG(19:0cycv8c/19:iso); PG(19:1(9Z)/16:1(9Z)); PG(19:iso/10:0(3-OH)); PG(19:iso/10:0); PG(19:iso/12:0(3-OH)); PG(19:iso/12:0); PG(19:iso/14:0(3-OH)); PG(19:iso/14:0); PG(19:iso/15:0); PG(19:iso/15:0cyclo); PG(19:iso/16:0); PG(19:iso/16:1(9Z)); PG(19:iso/17:0cycw7c); PG(19:iso/18:1(9Z)); PG(19:iso/19:0cycv8c); PG(19:iso/19:iso); PS(14:0/18:1(11Z))

Protein: Cardiolipin synthase (cls, b1249, UniProt P0A6H8); also called CL synthase (part 2 of 2)